2,22-Dideoxy-3-dehydroecdysone (cpd16286) in ModelSEED biochemistry

formula C27H42O4, charge 0, mass 430.0; SMILES C[C@H](CCCC(C)(C)O)[C@H]1CC[C@@]2(O)C3=CC(=O)[C@@H]4CC(=O)CC[C@]4(C)[C@H]3CC[C@]12C; InChIKey ADJIOBLYKGQIDH-NOVLVJNXSA-N

Synonyms: 3-dehydro-2,22-deoxyecdysone; 3-dehydro-2,22-dideoxyecdysone

KEGG C16498; MetaCyc CPD-15505

Formed in:
- Diketol => 2,22-Dideoxy-3-dehydroecdysone (rxn11522)
- O2 + Diketol + Reduced-Flavoproteins <=> H2O + H+ + 2,22-Dideoxy-3-dehydroecdysone + Oxidized-Flavoproteins (rxn42414)
Consumed in:
- 2,22-Dideoxy-3-dehydroecdysone => 3-Dehydro-2-deoxyecdysone (rxn11524)
- O2 + 2 H+ + 2,22-Dideoxy-3-dehydroecdysone + 2 Reduced-adrenal-ferredoxins <=> H2O + 3-Dehydro-2-deoxyecdysone + 2 Oxidized-adrenal-ferredoxins (rxn44146, EC 1.14.15.M6)